2-(1,3-dimethyl-2,6-dioxo-1,2,3,6-tetrahydro-7H-purin-7-yl)-N-(4-isopropylphenyl)acetamide
Rattus norvegicus, Comparative Toxicogenomics Database, MeSH C552888

Interactions in context:
- 2-(1,3-dimethyl-2,6-dioxo-1,2,3,6-tetrahydro-7H-purin-7-yl)-N-(4-isopropylphenyl)acetamide inhibits the reaction [safranal results in increased secretion of CALCA protein] (PMID 30636360)
- 2-(1,3-dimethyl-2,6-dioxo-1,2,3,6-tetrahydro-7H-purin-7-yl)-N-(4-isopropylphenyl)acetamide binds to and results in decreased activity of TRPA1 protein (PMID 19847360)
- [2-(1,3-dimethyl-2,6-dioxo-1,2,3,6-tetrahydro-7H-purin-7-yl)-N-(4-isopropylphenyl)acetamide binds to and results in decreased activity of TRPA1 protein] which results in decreased susceptibility to Cyclophosphamide (PMID 23523557)
- [2-(1,3-dimethyl-2,6-dioxo-1,2,3,6-tetrahydro-7H-purin-7-yl)-N-(4-isopropylphenyl)acetamide binds to and results in decreased activity of TRPA1 protein] which results in decreased susceptibility to Eugenol (PMID 22426238)
- 2-(1,3-dimethyl-2,6-dioxo-1,2,3,6-tetrahydro-7H-purin-7-yl)-N-(4-isopropylphenyl)acetamide inhibits the reaction [allyl isothiocyanate results in increased activity of TRPA1 protein] (PMID 27735854)
- 2-(1,3-dimethyl-2,6-dioxo-1,2,3,6-tetrahydro-7H-purin-7-yl)-N-(4-isopropylphenyl)acetamide inhibits the reaction [Formaldehyde results in increased activity of TRPA1 protein] (PMID 19847360)

Effects on cell and tissue processes:
- 2-(1,3-dimethyl-2,6-dioxo-1,2,3,6-tetrahydro-7H-purin-7-yl)-N-(4-isopropylphenyl)acetamide inhibits the reaction [allyl isothiocyanate results in increased positive regulation of cytosolic calcium ion concentration], in HEK293 Cells (PMID 27735854)
- 2-(1,3-dimethyl-2,6-dioxo-1,2,3,6-tetrahydro-7H-purin-7-yl)-N-(4-isopropylphenyl)acetamide inhibits the reaction [safranal results in increased positive regulation of monoatomic ion transmembrane transport], in Ganglia, Spinal, Neurons, Cells, Cultured (PMID 30636360)
- 2-(1,3-dimethyl-2,6-dioxo-1,2,3,6-tetrahydro-7H-purin-7-yl)-N-(4-isopropylphenyl)acetamide inhibits the reaction [allyl isothiocyanate results in increased positive regulation of release of sequestered calcium ion into cytosol], in Ganglia, Spinal, Neurons, Cells, Cultured (PMID 30636360)
- 2-(1,3-dimethyl-2,6-dioxo-1,2,3,6-tetrahydro-7H-purin-7-yl)-N-(4-isopropylphenyl)acetamide inhibits the reaction [safranal results in increased positive regulation of release of sequestered calcium ion into cytosol], in Ganglia, Spinal, Neurons, Cells, Cultured (PMID 30636360)
- 2-(1,3-dimethyl-2,6-dioxo-1,2,3,6-tetrahydro-7H-purin-7-yl)-N-(4-isopropylphenyl)acetamide inhibits the reaction [safranal results in increased urinary bladder smooth muscle contraction], in Urinary Bladder (PMID 30636360)
